Class: enzyme

Ligands:
PP1 (inhibitor, inhibition; pKi 4.9; human; PMID 19739668)

Target: WNK lysine deficient protein kinase 1
Family: Wnk family
Genes: human WNK1; mouse Wnk1; rat Wnk1